Regulated operon: csbC
Species: Bacillus subtilis 168
Database: DBTBS 4.1

Genes
Genes Synonyms Direction Genome position Function COG ID
csbC yxcC + 4088002..4089387 COG2814G

Operon evidence: Northern blotting (1.5 kb transcript)
Reference: Akbar S, et al. (1999), Yoshida K, et al. (2000), BSORF

Promoters

Binding factor Regulation Location Absolute position Binding seq.(cis-element) Experimental evidence
SigB Promoter ND 4087895..4087949 TTTTCAAAACAAATGTTTCAAATGAGATAGGAAATGGGTACTAATCTATTAACTT Akbar S, et al. (1999): RG; binding site mutation

Terminator

Terminator sequence Absolute position Position from stop codon Free energy [kcal/mol] Downstream of
AAAAAGGAATCGTCTCCTTATGAGACGATTCCTTTTTCTGTTTACAC
     >>>>>>>>>>>     <<<<<<<<<<<
4089393..4089419
6..32
-20.0
csbC
